Possible Homo sapiens genes, matched automatically to the figure's text: ASNS, PSPH, PRODH, PSAT1

Caption: Glutamine interconversions and metabolic pathways. Glutamine is essential for the synthesis of other amino acids. The details are shown in the figure. In vitro ingested glutamine is converted by glutamate as well as downstream enzymes to produce other amino acids that provide cell survival provide nutrients for cell survival
Paper: Targeting pivotal amino acids metabolism for treatment of leukemia. Jiankun Hong, et al. Heliyon. 2024 Dec 15;10(23). PMC11626780, F3
Pathway figure: Glutamine interconversions and metabolic pathways
